Gadolinium DTPA
Homo sapiens, Comparative Toxicogenomics Database, MeSH D019786

Gadolinium DTPA results in increased expression of mRNA:
- IFNG, IL13, IL4, IL6, TGFB1, VEGFA (PMID 19404939)

Gadolinium DTPA results in increased expression of protein:
- IFNG, IL13, IL4, IL6, TGFB1, VEGFA (PMID 19404939)
